One subsystem of iRM23NL: Genome-scale metabolic model of Rothia mucilaginosa DSM20746 (BioModels MODEL2310240001), a genome-scale metabolic model of Rothia mucilaginosa ATCC 25296: 1 reaction and 1 gene.

1. Methionine adenosyltransferase, EC 2.5.1.6
   ATP + H2O + L-Methionine -> S-Adenosyl-L-methionine + Phosphate + Diphosphate  (cytosol)
   Genes: metK

Subsystem: Biosynthesis of various plant secondary metabolites